Curated chemical-gene interactions, Comparative Toxicogenomics Database
Organism: Danio rerio

The compound results in decreased expression of mRNA:
- gata5, has2, myh6, myh7, nkx2-5 (PMID 24853142)

Effects on cell and tissue processes:
- the compound affects embryo development, in Embryo, Nonmammalian (PMID 24853142)
- the compound affects embryonic heart tube development, in Embryo, Nonmammalian (PMID 24853142)

Compound: Epirubicin (MeSH D015251)
